Compound: 5-Carboxy-2-pentenoyl-CoA
KEGG compound C14144
Also called: 2,3-Didehydroadipyl-CoA

## Properties
Formula: C27H42N7O19P3S
Exact mass: 893.1469
Mol weight: 893.65

## Reactions
5-Carboxy-2-pentenoyl-CoA + H2O <=> (3S)-3-Hydroxyadipyl-CoA (R06942, EC 4.2.1.17)
Adipyl-CoA + FAD <=> 5-Carboxy-2-pentenoyl-CoA + FADH2 (R06943, EC 1.3.99.-)
3-Oxo-5,6-dehydrosuberyl-CoA + CoA <=> 5-Carboxy-2-pentenoyl-CoA + Acetyl-CoA (R09839, EC 2.3.1.223)
3,4-Didehydroadipyl-CoA <=> 5-Carboxy-2-pentenoyl-CoA (R11769)

## Pathways
Phenylalanine metabolism (map00360)
Benzoate degradation (map00362)
Caprolactam degradation (map00930)
Metabolic pathways (map01100)
Microbial metabolism in diverse environments (map01120)

## Modules
Phenylacetate degradation, phenylaxetate => acetyl-CoA/succinyl-CoA (M00878)

## Cross-references
CAS: 138149-18-5
PubChem: 7846956
ChEBI: 34453
J-GLOBAL: J2.788.049E
